Secondary metabolite biosynthesis in Beauveria bassiana (White muscardine disease fungus) (Tritirachium shiotae)

Class: Secondary metabolite biosynthesis

Member: Cytochrome P450 monooxygenase tenA, gene tenA, UniProt A0JJT8, EC 1.-.-.-
  Cofactors: heme
  Location: Membrane; Single-pass membrane protein
  Function: Cytochrome P450 monooxygenase; part of the gene cluster that mediates the biosynthesis of tenellin-type 2-pyridones, iron-chelating compounds involved in iron stress tolerance, competition with the natural competitor fungus Metarhizium robertsii and insect hosts infection (PubMed:17216664, PubMed:19067514, PubMed:20575135, PubMed:34903054). TenA catalyzes an oxidative ring expansion of pretenellin A and 14-hydropretellenin A to form the 2-pyridone core, leading to the production of pretenellin B and pyridovericin, respectively (PubMed:19067514, PubMed:34903054). The pathway begins with the assembly of the polyketide-amino acid backbone by the hybrid PKS-NRPS tenS with the help of the enoyl reductase tenC. These enzymes catalyze the synthesis of the pyrrolidine-2-dione intermediates pretellinin A, 11-hydropretellenin A, 12-hydropretellenin A, 13-hydropretellenin A, 14-hydropretellenin A, 12-oxopretellenin A and prototellinin D. The cytochrome P450 monooxygenase tenA then catalyzes an oxidative ring expansion of pretenellin A and 14-hydropretellenin A to form the 2-pyridone core, leading to pretenellin B and pyridovericin, respectively. The cytochrome P450 monooxygenase tenB is then required for the selective N-hydroxylation of the 2-pyridone nitrogen of yield tellinin and 15-hydroxytellenin (15-HT), respectively. The UDP-glucosyltransferase GT1 and the methyltransferase MT1, located outside the tenS gene cluster, contribute to the stepwise glycosylation and methylation of 15-HT to obtain the glycoside pyridovericin-N-O-(4-O-methyl-beta-D-glucopyranoside) (PMGP). Additional related compounds such as 1-O-methyl-15-HT, (8Z)-1-O-methyl-15-HT, and O-methyltenellin A are also produced but the enzymes involved in their biosynthesis have still to be determined (PubMed:34903054).
  Evidence for the pathway: experimental (PMID:17216664, PMID:19067514, PMID:20575135, PMID:34903054)
Member: Cytochrome P450 monooxygenase tenB, gene tenB, UniProt A0JJT9, EC 1.-.-.-
  Cofactors: heme
  Location: Membrane; Single-pass membrane protein
  Function: Cytochrome P450 monooxygenase; part of the gene cluster that mediates the biosynthesis of tenellin-type 2-pyridones, iron-chelating compounds involved in iron stress tolerance, competition with the natural competitor fungus Metarhizium robertsii and insect hosts infection (PubMed:17216664, PubMed:19067514, PubMed:20575135, PubMed:34903054). TenB catalyzes the selective N-hydroxylation of the 2-pyridone nitrogen of yield tellinin and 15-hydroxytellenin (15-HT), respectively (PubMed:19067514, PubMed:34903054). The pathway begins with the assembly of the polyketide-amino acid backbone by the hybrid PKS-NRPS tenS with the help of the enoyl reductase tenC. These enzymes catalyze the synthesis of the pyrrolidine-2-dione intermediates pretellinin A, 11-hydropretellenin A, 12-hydropretellenin A, 13-hydropretellenin A, 14-hydropretellenin A, 12-oxopretellenin A and prototellinin D. The cytochrome P450 monooxygenase tenA then catalyzes an oxidative ring expansion of pretenellin A and 14-hydropretellenin A to form the 2-pyridone core, leading to pretenellin B and pyridovericin, respectively. The cytochrome P450 monooxygenase tenB is then required for the selective N-hydroxylation of the 2-pyridone nitrogen of yield tellinin and 15-hydroxytellenin (15-HT), respectively. The UDP-glucosyltransferase GT1 and the methyltransferase MT1, located outside the tenS gene cluster, contribute to the stepwise glycosylation and methylation of 15-HT to obtain the glycoside pyridovericin-N-O-(4-O-methyl-beta-D-glucopyranoside) (PMGP). Additional related compounds such as 1-O-methyl-15-HT, (8Z)-1-O-methyl-15-HT, and O-methyltenellin A are also produced but the enzymes involved in their biosynthesis have still to be determined (PubMed:34903054).
  Evidence for the pathway: experimental (PMID:17216664, PMID:19067514, PMID:20575135, PMID:34903054)
Member: Trans-enoyl reductase tenC, gene tenC, UniProt A0JJU0, EC 1.-.-.-
  Function: Trans-enoyl reductase; part of the gene cluster that mediates the biosynthesis of tenellin-type 2-pyridones, iron-chelating compounds involved in iron stress tolerance, competition with the natural competitor fungus Metarhizium robertsii and insect hosts infection (PubMed:17216664, PubMed:18266306, PubMed:20575135, PubMed:34903054). TenC collaborates with the hybrid PKS-NRPS synthetase tenS to catalyze the assembly of the polyketide-amino acid backbone, since tenS lacks a designated enoylreductase (ER) domain (PubMed:18266306, PubMed:34903054). Upon formation of the polyketide backbone on the thiotemplate of tenS, the triketide is transferred to the NRPS module and linked to tyrosine to produce the pyrrolidine-2-dione intermediates, including pretellinin A, 11-hydropretellenin A, 12-hydropretellenin A, 13-hydropretellenin A, 14-hydropretellenin A, 12-oxopretellenin A and prototellinin D (PubMed:18266306, PubMed:34903054). The pathway begins with the assembly of the polyketide-amino acid backbone by the hybrid PKS-NRPS tenS with the help of the enoyl reductase tenC. These enzymes catalyze the synthesis of the pyrrolidine-2-dione intermediates pretellinin A, 11-hydropretellenin A, 12-hydropretellenin A, 13-hydropretellenin A, 14-hydropretellenin A, 12-oxopretellenin A and prototellinin D. The cytochrome P450 monooxygenase tenA then catalyzes an oxidative ring expansion of pretenellin A and 14-hydropretellenin A to form the 2-pyridone core, leading to pretenellin B and pyridovericin, respectively. The cytochrome P450 monooxygenase tenB is then required for the selective N-hydroxylation of the 2-pyridone nitrogen of yield tellinin and 15-hydroxytellenin (15-HT), respectively. The UDP-glucosyltransferase GT1 and the methyltransferase MT1, located outside the tenS gene cluster, contribute to the stepwise glycosylation and methylation of 15-HT to obtain the glycoside pyridovericin-N-O-(4-O-methyl-beta-D-glucopyranoside) (PMGP). Additional related compounds such as 1-O-methyl-15-HT, (8Z)-1-O-methyl-15-HT, and O-methyltenellin A are also produced but the enzymes involved in their biosynthesis have still to be determined (PubMed:34903054).
  Evidence for the pathway: experimental (PMID:17216664, PMID:18266306, PMID:20575135, PMID:34903054)
Member: Tenellin synthetase, gene tenS, UniProt A0JJU1, EC 2.3.1.-, 6.3.2.-
  Function: Hybrid PKS-NRPS synthetase; part of the gene cluster that mediates the biosynthesis of tenellin-type 2-pyridones, iron-chelating compounds involved in iron stress tolerance, competition with the natural competitor fungus Metarhizium robertsii and insect hosts infection (PubMed:17216664, PubMed:18266306, PubMed:20575135, PubMed:34903054). TenS catalyzes the assembly of the polyketide-amino acid backbone (PubMed:18266306, PubMed:34903054). Because tenS lacks a designated enoylreductase (ER) domain, the required activity is provided the enoyl reductase tenC (PubMed:18266306, PubMed:34903054). Upon formation of the polyketide backbone on the thiotemplate, the triketide is transferred to the NRPS module and linked to tyrosine to produce the pyrrolidine-2-dione intermediates, including pretellinin A, 11-hydropretellenin A, 12-hydropretellenin A, 13-hydropretellenin A, 14-hydropretellenin A, 12-oxopretellenin A and prototellinin D (PubMed:18266306, PubMed:34903054). The pathway begins with the assembly of the polyketide-amino acid backbone by the hybrid PKS-NRPS tenS with the help of the enoyl reductase tenC. These enzymes catalyze the synthesis of the pyrrolidine-2-dione intermediates pretellinin A, 11-hydropretellenin A, 12-hydropretellenin A, 13-hydropretellenin A, 14-hydropretellenin A, 12-oxopretellenin A and prototellinin D. The cytochrome P450 monooxygenase tenA then catalyzes an oxidative ring expansion of pretenellin A and 14-hydropretellenin A to form the 2-pyridone core, leading to pretenellin B and pyridovericin, respectively. The cytochrome P450 monooxygenase tenB is then required for the selective N-hydroxylation of the 2-pyridone nitrogen of yield tellinin and 15-hydroxytellenin (15-HT), respectively. The UDP-glucosyltransferase GT1 and the methyltransferase MT1, located outside the tenS gene cluster, contribute to the stepwise glycosylation and methylation of 15-HT to obtain the glycoside pyridovericin-N-O-(4-O-methyl-beta-D-glucopyranoside) (PMGP). Additional related compounds such as 1-O-methyl-15-HT, (8Z)-1-O-methyl-15-HT, and O-methyltenellin A are also produced but the enzymes involved in their biosynthesis have still to be determined (PubMed:34903054).
  Evidence for the pathway: experimental (PMID:17216664, PMID:18266306, PMID:20575135, PMID:34903054)
